# hsa-miR-4270

Organism: Homo sapiens
Source: miRTarBase
Content: experimentally tested microRNA to target interactions; genes are those of the organism named

Repressed targets with strong evidence (3):
- SATB2 (SATB homeobox 2): Luciferase reporter assay, RNA-seq, qRT-PCR; PMID 32504285
- GADD45A (growth arrest and DNA damage inducible alpha): Western blotting, qRT-PCR (site acgccgCGCUCUCUCCCUGg); PMID 33042452
- MMP19 (matrix metallopeptidase 19): Luciferase reporter assay, Western blotting, qRT-PCR, Flow cytometry (site GCAGAGGCUGGACUCCCUGG); PMID 33024586

Weak evidence from HITS-CLIP, PMID 19536157 (8):
FADS3, ASCL2, SV2B, CHRNE, FNBP4, TSPAN11, DMRT2, VCAM1

Weak evidence from HITS-CLIP, PMID 22927820 (1):
- PKD1 (polycystin 1, transient receptor potential channel interacting)

Weak evidence from HITS-CLIP, PMID 23313552 (11):
- BRIX1 (biogenesis of ribosomes BRX1)
- NIF3L1 (NGG1 interacting factor 3 like 1)
- SERBP1 (SERPINE1 mRNA binding protein 1)
- NUP35 (nucleoporin 35)
- CERK (ceramide kinase)
- GDPD5 (glycerophosphodiester phosphodiesterase domain containing 5)
- CAPZB (capping actin protein of muscle Z-line subunit beta)
- MLLT1 (MLLT1 super elongation complex subunit)
- MIDN (midnolin)
- ARL6IP1 (ARL6 interacting reticulophagy regulator 1)
- ANGEL1 (angel homolog 1)

Weak evidence from HITS-CLIP, PMID 23706177 (1):
- CIITA (class II major histocompatibility complex transactivator)

Weak evidence from HITS-CLIP, PMID 23824327 (8):
IPCEF1, SLC30A3, CCDC85C, CYLD, RASSF4, GUF1, ETFDH, PTDSS2

Weak evidence from HITS-CLIP, PMID 24906430 (1):
- ERBB2 (erb-b2 receptor tyrosine kinase 2)

Weak evidence from HITS-CLIP, PMID 28735896 (1):
- KCNK5 (potassium two pore domain channel subfamily K member 5)

Weak evidence from PAR-CLIP, PMID 20371350 (6):
- ARHGDIA (Rho GDP dissociation inhibitor alpha)
- CACNA1C (calcium voltage-gated channel subunit alpha1 C)
- LY6H (lymphocyte antigen 6 family member H)
- MYO1C (myosin IC)
- THRA (thyroid hormone receptor alpha)
- TMEM184A (transmembrane protein 184A)

Weak evidence from PAR-CLIP, PMID 21572407 (4):
- DUSP28 (dual specificity phosphatase 28)
- TXLNG (taxilin gamma)
- CAMSAP2 (calmodulin regulated spectrin associated protein family member 2)
- RNF146 (ring finger protein 146)

Weak evidence from PAR-CLIP, PMID 22012620 (6):
MED28, FANCC, SULT1B1, GABRA5, TSLP, RPL28

Weak evidence from PAR-CLIP, PMID 22100165 (4):
ABI2, CCND3, PLXNA2, SEMA5A

Weak evidence from PAR-CLIP, PMID 22291592 (2):
LTBP2, SLC2A13

Weak evidence from PAR-CLIP, PMID 23446348 (3):
- ANKRD23 (ankyrin repeat domain 23)
- BCL2L13 (BCL2 like 13)
- HOXA11 (homeobox A11)

Weak evidence from PAR-CLIP, PMID 23592263 (86):
BTG2, MTHFSD, ERC1, CLASP1, ZNF134, VCL, ENTPD7, SYT7, QRSL1, DUSP9, RPL36, UBALD1, PCSK2, TJP3, MINK1, NPTXR, OGT, GRK2, PIP4K2A, MICOS10-NBL1, DPM2, GLG1, MIDEAS, CCL22, KLHL12,
PHB2, CYP4A11, SPATA2, ATXN7L3, AKAP11, SLC29A2, AEN, NBL1, TBC1D25, TOB2, SH3RF1, ATP2A3, DTHD1, TMPRSS5, EPHA2, DDN, SCO1, CES2, SLC29A1, SOX11, KRT80, ZC3HAV1L, ST7L, KHSRP, POLR2J3,
SNAP23, SND1, THBS1, NACC1, UPK3BL1, CAPN15, KIFC2, PAX2, SLC30A7, STAT3, AMD1, PCSK4, CACNB1, NGFR, ASXL1, MARCKSL1, CCL11, MXRA7, ACVR1B, SAA1, RAPGEF1, ZNF444, TTF2, KCTD15, ZFHX3,
ATXN7L3B, PDPR, EIF5AL1, CYP4A22, TFDP1, ZNF3, CDK2, COMMD5, VPS39, FKBP5, NUFIP2

Weak evidence from PAR-CLIP, PMID 24398324 (1):
ZFP36L1

Weak evidence from PAR-CLIP, PMID 26701625 (63):
- CFL1 (cofilin 1)
- HMGA1 (high mobility group AT-hook 1)
- ECE1 (endothelin converting enzyme 1)
- TRIM28 (tripartite motif containing 28)
- PHF21A (PHD finger protein 21A)
- LMNB2 (lamin B2)
- AGAP1 (ArfGAP with GTPase domain, ankyrin repeat and PH domain 1)
- ELL (elongation factor for RNA polymerase II)
- MAP2K7 (mitogen-activated protein kinase kinase 7)
- CHCHD10 (coiled-coil-helix-coiled-coil-helix domain containing 10)
- BZW1 (basic leucine zipper and W2 domains 1)
- ZNF496 (zinc finger protein 496)
- SLC6A17 (solute carrier family 6 member 17)
- NACC2 (NACC family member 2)
- PGAM5 (PGAM family member 5, mitochondrial serine/threonine protein phosphatase)
- SLC7A5 (solute carrier family 7 member 5)
- MEF2D (myocyte enhancer factor 2D)
- ZNF471 (zinc finger protein 471)
- CBX6 (chromobox 6)
- PTPN6 (protein tyrosine phosphatase non-receptor type 6)
- TPD52L2 (TPD52 like 2)
- MAP2K3 (mitogen-activated protein kinase kinase 3)
- CDC37 (cell division cycle 37, HSP90 cochaperone)
- SNX11 (sorting nexin 11)
- SPRYD3 (SPRY domain containing 3)
- PGAM1 (phosphoglycerate mutase 1)
- GNA12 (G protein subunit alpha 12)
- NIPA2 (NIPA magnesium transporter 2)
- SELENON (selenoprotein N)
- RNH1 (ribonuclease/angiogenin inhibitor 1)
- SBNO1 (strawberry notch homolog 1)
- INAFM1 (InaF motif containing 1)
- IP6K1 (inositol hexakisphosphate kinase 1)
- DDA1 (DET1 and DDB1 associated 1)
- CDR2L (cerebellar degeneration related protein 2 like)
- FIBCD1 (fibrinogen C domain containing 1)
- NFIC (nuclear factor I C)
- RETREG2 (reticulophagy regulator family member 2)
- SFT2D2 (SFT2 domain containing 2)
- PRSS8 (serine protease 8)
- LRRC59 (leucine rich repeat containing 59)
- TM9SF4 (transmembrane 9 superfamily member 4)
- RALY (RALY heterogeneous nuclear ribonucleoprotein)
- MCL1 (MCL1 apoptosis regulator, BCL2 family member)
- FKBP8 (FKBP prolyl isomerase 8)
- PGAM4 (phosphoglycerate mutase family member 4)
- BBS5 (Bardet-Biedl syndrome 5)
- CASTOR2 (cytosolic arginine sensor for mTORC1 subunit 2)
- CLUH (CLUH binding protein of NUMT mRNA)
- KANK2 (KN motif and ankyrin repeat domains 2)
- CALM3 (calmodulin 3)
- GIPC1 (GIPC PDZ domain containing family member 1)
- SCML2 (Scm polycomb group protein like 2)
- PTGES2 (prostaglandin E synthase 2)
- HGS (hepatocyte growth factor-regulated tyrosine kinase substrate)
- ZNF516 (zinc finger protein 516)
- MSX1 (msh homeobox 1)
- CD44 (CD44 molecule (IN blood group))
- MDFI (MyoD family inhibitor)
- HOXB6 (homeobox B6)
- GTF2F1 (general transcription factor IIF subunit 1)
- AGO2 (argonaute RISC catalytic component 2)
- SLC25A23 (solute carrier family 25 member 23)

Weak evidence from PAR-CLIP, PMID 27292025 (11):
- ADGRL1 (adhesion G protein-coupled receptor L1)
- AKR7A2 (aldo-keto reductase family 7 member A2)
- HMGN2 (high mobility group nucleosomal binding domain 2)
- ISY1 (ISY1 spliceosome associated protein)
- MED7 (mediator complex subunit 7)
- MNT (MAX network transcriptional repressor)
- MRRF (mitochondrial ribosome recycling factor)
- NBPF11 (NBPF member 11)
- PPIL6 (peptidylprolyl isomerase like 6)
- RAB11B (RAB11B, member RAS oncogene family)
- SOAT1 (sterol O-acyltransferase 1)
